L-homocysteine biosynthesis in Prochlorococcus marinus (strain MIT 9215)

Class: Amino-acid biosynthesis

Sub-pathway: L-homocysteine from S-adenosyl-L-homocysteine
Step 1 of 1: Adenosylhomocysteinase, gene ahcY (P9215_18991), UniProt A8G7D1, EC 3.13.2.1
  S-adenosyl-L-homocysteine + H2O = L-homocysteine + adenosine [RHEA:21708]
  Cofactors: NAD(+)
  Location: Cytoplasm
  Function: May play a key role in the regulation of the intracellular concentration of adenosylhomocysteine.
  Evidence for the pathway: by sequence model
